MNXR166854: tryptophan N-monooxygenase

Reaction: 2 reduced [NADPH--hemoprotein reductase] (MNXM1090405) + 2 O2 (MNXM735438) + L-tryptophan (MNXM741553) = 2 oxidized [NADPH--hemoprotein reductase] (MNXM1090406) + (E)-(indol-3-yl)acetaldehyde oxime (MNXM1364301) + CO2 (MNXM13) + 3 H2O (WATER)
Not balanced or not checked.
Compounds:
- reduced [NADPH--hemoprotein reductase] (MNXM1090405; rheaG:11964)
- O2 (MNXM735438; chebi:15379), O2, charge 0, SMILES O=O
- L-tryptophan (MNXM741553; chebi:57912), C11H12N2O2, charge 0, SMILES [NH3+][C@@H](CC1=CNC2=C1C=CC=C2)C(=O)[O-]
- oxidized [NADPH--hemoprotein reductase] (MNXM1090406; rheaG:11965)
- (E)-(indol-3-yl)acetaldehyde oxime (MNXM1364301; chebi:17545), C10H10N2O, charge 0, SMILES O/N=C/CC1=CNC2=C1C=CC=C2
- CO2 (MNXM13; chebi:16526), CO2, charge 0, SMILES O=C=O
- H2O (WATER; mnx:WATER), H2O, charge 0, SMILES [H]O[H]
EC numbers: 1.14.14.156 (tryptophan N-monooxygenase)

The same reaction in each source database:
- Rhea 33279: L-tryptophan + 2 reduced [NADPH--hemoprotein reductase] + 2 O2 = (E)-(indol-3-yl)acetaldehyde oxime + 2 oxidized [NADPH--hemoprotein reductase] + CO2 + 3 H2O + 2 H(+)
